glutamate dehydrogenase (Glutamate dehydrogenase 1, mitochondrial, GLUD1, UniProt P00367)

Organism: Homo sapiens
EC: 1.4.1.3

Function
Mitochondrial glutamate dehydrogenase that converts L-glutamate into alpha-ketoglutarate. Plays a key role in glutamine anaplerosis by producing alpha-ketoglutarate, an important intermediate in the tricarboxylic acid cycle. May be involved in learning and memory reactions by increasing the turnover of the excitatory neurotransmitter glutamate (By similarity).

Reactions catalysed
Oxoglutaric acid + NADPH + Ammonium + Hydrogen Ion => L-Glutamic acid + Water + NADP
L-Glutamic acid + NAD => NADH + Hydrogen Ion + Oxoglutaric acid